taurine biosynthesis II (MetaCyc pathway; reactions matched in BKMS-react)

1. 2-aminoethanethiol + O2 = hypotaurine
   enzyme: cysteamine dioxygenase (EC 1.13.11.19) [Homo sapiens ADO; Mus musculus Ado]
   note: natural substrates
   ids: KEGG R02467; MetaCyc CYSTEAMINE-DIOXYGENASE-RXN; BRENDA BR37129
2. ATP + (R)-4'-phosphopantothenate + L-cysteine = AMP + diphosphate + N-[(R)-4'-phosphopantothenoyl]-L-cysteine
   enzyme: phosphopantothenate-cysteine ligase (ATP) (EC 6.3.2.51) [Homo sapiens PPCS; Mus musculus Ppcs; Arabidopsis thaliana PPCS1]
   note: natural substrates
   ids: KEGG R04230; MetaCyc RXN66-555; BRENDA BR52070
3. (R)-4'-phosphopantothenoyl-L-cysteine + H2O + H+ = cysteamine + (R)-4'-phosphopantothenate + CO2
   enzyme:  (EC 3.5.1)
   note: natural substrates
   ids: MetaCyc RXN-18355
4. hypotaurine + NADPH + H+ + O2 = taurine + NADP+ + H2O
   enzyme: flavin-containing monooxygenase (EC 1.14.13.8) [Homo sapiens FMO1, FMO3, FMO5; Mus musculus Fmo1, Fmo3, Fmo5];  (EC 1.8.1)
   note: natural substrates
   ids: MetaCyc HYPOTAURINE-DEHYDROGENASE-RXN; BRENDA BS461621
Gene names in square brackets are Swiss-Prot proteins with that EC number.